Socs5: innate immunity interactions
Curated in InnateDB. Organism: Mus musculus.

- Socs5 physically interacts with Il4ra (physical interaction). gst pull down, kidney, PMID 12242343